Organism: Homo sapiens

Complexes listed under this subunit:
1. BLOC-3: [this subunit], HPS4 [CORUM, Compleat, ComplexPortal, SIGNOR; PMID 30387913, 23247405, 12756248, 23174301, 23726022, 14755292, 16185271, 12847290, 20048159]

Subunit: HPS1